MNXR180998: 10-deoxysarpagine,NADPH:oxygen oxidoreductase (10-hydroxylating)

Reaction: NADH (MNXM10) + H(+) (MNXM1) + 10-deoxysarpagine (MNXM732383) + O2 (MNXM735438) = sarpagine (MNXM735630) + NAD(+) (MNXM8) + H2O (WATER)
Mass and charge balanced.
Compounds:
- NADH (MNXM10; chebi:57945), C21H27N7O14P2, charge -2, SMILES NC(=O)C1=CN([C@@H]2O[C@H](COP(=O)([O-])OP(=O)([O-])OC[C@H]3O[C@@H](N4C=NC5=C4N=CN=C5N)[C@H](O)[C@@H]3O)[C@@H](O)[C@H]2O)C=CC1
- H(+) (MNXM1; mnx:PROTON), H, charge 1, SMILES [H+]
- 10-deoxysarpagine (MNXM732383; chebi:16060), C19H22N2O, charge 0, SMILES C/C=C1/CN2C3CC4=C(NC5=CC=CC=C54)[C@@H]2C[C@@H]1[C@H]3CO
- O2 (MNXM735438; chebi:15379), O2, charge 0, SMILES O=O
- sarpagine (MNXM735630; metacycM:CPD-4243), C19H22N2O2, charge 0, SMILES C/C=C1/CN2C3CC4=C(NC5=CC=C(O)C=C54)[C@@H]2C[C@H]1[C@H]3CO
- NAD(+) (MNXM8; chebi:57540), C21H26N7O14P2, charge -1, SMILES NC(=O)C1=CC=C[N+]([C@@H]2O[C@H](COP(=O)([O-])OP(=O)([O-])OC[C@H]3O[C@@H](N4C=NC5=C4N=CN=C5N)[C@H](O)[C@@H]3O)[C@@H](O)[C@H]2O)=C1
- H2O (WATER; mnx:WATER), H2O, charge 0, SMILES [H]O[H]
EC numbers: 1.14.13.91 (Transferred entry: 1.14.14.136)

The same reaction in each source database:
- ModelSEED rxn35623 (10-deoxysarpagine,NADPH:oxygen oxidoreductase (10-hydroxylating); 1.14.13.91-RXN.c.metaexp.NAD_NADH; DOSH; deoxysarpagine hydroxylase): NADH + O2 + H+ + Sarpagan-17-ol = H2O + NAD + Sarpagine
- ModelSEED rxn35625 (10-deoxysarpagine,NADPH:oxygen oxidoreductase (10-hydroxylating); 1.14.13.91-RXN.v.metaexp.NAD_NADH; DOSH; deoxysarpagine hydroxylase): NADH + O2 + H+ + Sarpagan-17-ol = H2O + NAD + Sarpagine
